Urate degradation in Drosophila melanogaster (Fruit fly)

Class: Purine metabolism

Sub-pathway: (S)-allantoin from urate
Step 1 of 3: Uricase, gene Uro, UniProt P16163, EC 1.7.3.3
  urate + O2 + H2O = 5-hydroxyisourate + H2O2 [RHEA:21368]
  Location: Peroxisome
  Function: Catalyzes the oxidation of uric acid to 5-hydroxyisourate, which is further processed to form (S)-allantoin (PubMed:2118989). Functions in a uricolytic pathway that degrades uric acid to urea, facilitating disposal of excess nitrogen during digestion (By similarity).
  Evidence for the pathway: experimental (PMID:2118989)
